# LiuR regulon

Organism: Hyphomonas neptunium ATCC 15444
Source: RegPrecise 3
Regulator type: Transcription factor
Regulation mode: repressor
Size: 12 genes in 6 operons
Method: comparative genomics reconstruction; positions are relative to the first gene's start codon

Regulated operons:
Operon acdL2-acdH2
  Site: GTTTACGTGCGCGTCACC at -95 (score 5.4)
  acdL2 (HNE_2094): Acyl-CoA dehydrogenase, long-chain specific, mitochondrial precursor (EC 1.3.99.13)
  acdH2 (HNE_2093): Pimeloyl-CoA dehydrogenase (Small subunit) (EC 1.3.1.62)
Operon acdL-HNE_0670-acdA-acdB
  Sites: GCTTACGTGAACGTAAGC at -56 (score 5.8); GTGAACGTAAGCGGCAAC at -50 (score 4.6)
  acdL (HNE_0669): acyl-CoA dehydrogenase
  HNE_0670: hypothetical protein
  acdA (HNE_0671): 3-ketoacyl-CoA thiolase (EC 2.3.1.16) @ Acetyl-CoA acetyltransferase (EC 2.3.1.9)
  acdB (HNE_0672): Enoyl-CoA hydratase [isoleucine degradation] (EC 4.2.1.17) / 3-hydroxyacyl-CoA dehydrogenase (EC 1.1.1.35) / 3-hydroxybutyryl-CoA epimerase (EC 5.1.2.3)
Operon liuR-acdH
  Site: GTTGACGTGCGCGGAAAG at -83 (score 5.1)
  liuR (HNE_0667): Predicted transcriptional regulator LiuR of leucine degradation pathway, MerR family
  acdH (HNE_0668): Acyl-CoA dehydrogenase (EC 1.3.99.3)
Operon acdA2
  Site: GTTTACGTCAACGGAAGG at -88 (score 5.4)
  acdA2 (HNE_2706): 3-ketoacyl-CoA thiolase (EC 2.3.1.16) @ Acetyl-CoA acetyltransferase (EC 2.3.1.9)
Operon HNE_2820
  Site: GTTGACGTGAACGTCTGG at -64 (score 5.2)
  HNE_2820: oxidoreductase, short chain dehydrogenase/reductase family
Operon eftB-etfA
  Site: CCTCACGTAAGCGTCAAG at -98 (score 5)
  eftB (HNE_3471): Electron transfer flavoprotein, beta subunit
  etfA (HNE_3470): Electron transfer flavoprotein, alpha subunit

Biological process: Branched-chain amino acid degradation
Regulator family: MerR
Regulator locus tag: HNE_0667
Regulog: LiuR - Rhodobacterales
